AT4G28780, GDSL esterase/lipase (Arabidopsis thaliana)

Lipid-related gene in the LIPID MAPS Proteome Database (LMP010312). Gene ID 828999. UniProt Q9SVU5.

Synonyms: F16A16.110; F16A16_110
Alternate names: GDSL esterase/lipase
EC Number: 3.1.1.-
Similarity: Belongs to the 'GDSL' lipolytic enzyme family. {ECO:0000305}.
Subcellular Location: Secreted {ECO:0000305}.
BioCyc pathways: triacylglycerol degradation
GO function: hydrolase activity, acting on ester bonds (IEA)
GO process: lipid catabolic process (IEA)
GO component: extracellular region (IEA)
Domains: Lipase, GDSL